ATP6V1D (Homo sapiens): relations recorded in Comparative Toxicogenomics Database
Pathway Commons computed the links between genes from records about chemicals. Many just mean that two genes share a chemical or a treatment in the cited papers.

ATP6V1D has its state changed by AQP7 [PMID 11972053, 32406909]; AQP9 [PMID 11972053, 19341753, 32406909]; AS3MT [PMID 28537708, 32406909]; CTSL [PMID 23968587, 32406909]; GSTO1 [PMID 16930657, 32406909]; PNP [PMID 12928150, 19248796, 32406909]; SLCO1B1 [PMID 16479312, 32406909].
ATP6V1D is affected by 2,2',4,4'-Tetrabromodiphenyl ether [PMID 31675489]; 2-methylcholine [PMID 21179406]; Lactic Acid [PMID 30851411]; N(alpha)-methyl-L-tryptophan [PMID 31054353]; Resveratrol [PMID 23557933]; acrolein [PMID 32699268]; aflatoxin B1 [PMID 14600272, 22484513, 23052194, 23385219, 23630614, 25378103 and 2 more]; alpha-pinene [PMID 32699268]; arsenite(3-) [PMID 32406909]; bisphenol A [PMID 29275510, 33221593, 33376534]; caffeine [PMID 35688186]; chloropicrin [PMID 26352163]; copper(II) oxide [PMID 22077320]; copper(II) sulfate [PMID 19549813]; cyclosporin A [PMID 25562108]; deoxynivalenol [PMID 33890134]; dicrotophos [PMID 28302478]; doxorubicin [PMID 29803840]; ethyl methanesulfonate [PMID 23649840]; hydrogen peroxide [PMID 20044591]; isotretinoin [PMID 20436886]; ivermectin [PMID 32959892]; methyl methanesulfonate [PMID 23649840]; ozone [PMID 32699268]; paracetamol [PMID 22230336, 33387578].
ATP6V1D is affected by picoxystrobin [PMID 33512557]; piroxicam [PMID 21858171]; rotenone [PMID 31648047]; temozolomide [PMID 31758290]; thimerosal [PMID 27188386]; trichostatin A [PMID 28542535]; tunicamycin [PMID 29453283]; urethane [PMID 28818685]; valproic acid [PMID 20546886, 23179753, 25979313, 29154799]; volatile organic compound [PMID 32699268]; vorinostat [PMID 27188386].
ATP6V1D is in a complex with G3BP1.